# Aryl dialkyl phosphate
KEGG compound C03254

Properties
* Formula: C6H5O4PR2

Reactions
* Aryl dialkyl phosphate + H2O <=> Dialkyl phosphate + Phenol (R03979, EC 3.1.8.1)

Comment
* Generic compound in reaction hierarchy

Cross-references
* PubChem: 6121
* ChEBI: 37558
